Pinostrobin (cpd15125) in ModelSEED biochemistry

formula C16H14O4, charge 0, mass 270.0; SMILES COc1cc(O)c2c(c1)O[C@H](c1ccccc1)CC2=O; InChIKey ORJDDOBAOGKRJV-AWEZNQCLSA-N

Synonyms: (2S)-2,3-dihydro-5-hydroxy-7-methoxy-2-phenyl-4-benzopyrone; (2S)-5-hydroxy-7-methoxyflavanone; (2S)-pinostrobin; (S)-2,3-Dihydro-5-hydroxy-7-methoxy-2-phenyl-4-benzopyrone

KEGG C16419; MetaCyc CPD-7028

Formed in:
- S-Adenosyl-L-methionine + Pinocembrin <=> S-Adenosyl-homocysteine + H+ + Pinostrobin (rxn24379)
Consumed in:
- Pinostrobin => Pinocembrin (rxn07819)